Pathway figure: Calciomics: integrative studies of Ca2+-binding proteins and their interactomes in biological systems
Paper: Calciomics: integrative studies of Ca2+-binding proteins and their interactomes in biological systems. Yubin Zhou, et al. Metallomics. ;5(1):29-42. PMC3614492, F1
Text mining of the figure suggests these Homo sapiens genes: CASR, STIM1, CALY, MCU
Text mining of the figure suggests these Mus musculus genes: Casr, Stim1, ras, Caly, Mcu

Caption: The extracellular Ca2+ homeostasis is maintained by the coordinated actions of hormones, bone cells and balanced uptake and excretion of Ca2+ in intestine and kidney. The internal Ca2+ homeostasis is achieved through the exquisite choreography of the Ca2+signaling toolkits. Under resting conditions, cytosolic Ca2+ is maintained at submicromolar range by extruding Ca2+ outside of the plasma membrane via plasma membrane Ca2+-ATPase (PMCA) and Na+/Ca2+ exchanger (NCX), or by pumping Ca2+ back into internal stores through sarcoplasmic/endoplasmic reticulum Ca2+-ATPase (SERCA) or secretory pathway Ca2+-ATPase (SPCA). Upon extracellular stimulation, the free cytosolic Ca2+ rapidly increases by the entry of extracellular Ca2+ across the plasma membrane via Ca2+ channels, including voltage-operated channels (VOC), receptor-operated channels (ROC), transient receptor potential ion-channel (TRP) and store-operated channels (SOC), or by the release of Ca2+ from internal stores (e.g., endoplasmic reticulum (ER) and Golgi complex) through inositol-1,4,5-triphosphate receptors (IP3R) and ryanodine receptors (RyR) due to activation of membrane receptors (G protein coupled receptors (GPCRs) and receptor tyrosine kinase [RTK]) and the subsequent synthesis of IP3. In mitochondria, Ca2+ can easily pass through outer mitochondrial membrane pores and cross the inner mitochondrial membrane through the membrane-embedded Ca2+ uniporter (MCU). Ca2+ exits mitochondria through the opening of a nonselective high-conductance channel permeability transition pore (PTP) in the inner mitochondrial membrane and the Na+/Ca2+ exchanger (NCX). The Ca2+ signals are delivered by affecting the activity of Ca2+ buffers, Ca2+ effectors and Ca2+-regulated enzymes. Ca2+-binding proteins have Ca2+ affinities that vary by 106-fold or more depending upon their locations and functions (left panel). Ca2+ can exert short-term effects by triggering neurotransmitter release within microseconds. The signals can also elicit “long-term” effects by modulating gene expression (right panel).
